Reaction: a sophorosyloxyfatty acid  O(6'')-acetate (MNXM114352) + H2O (WATER) = a sophorosyloxyfatty acid (MNXM114400) + acetate (MNXM26)
Not balanced or not checked.
Compounds:
- a sophorosyloxyfatty acid  O(6'')-acetate (MNXM114352; metacycM:Sophorosyloxy-FAs-O-6-Acet)
- H2O (WATER; mnx:WATER), H2O, charge 0, SMILES [H]O[H]
- a sophorosyloxyfatty acid (MNXM114400; metacycM:Sophorosyloxy-Fatty-Acids)
- acetate (MNXM26; chebi:30089), C2H3O2, charge -1, SMILES CC(=O)[O-]

The same reaction in each source database:
- MetaCyc: a sophorosyloxyfatty acid  O(6'')-acetate + H2O => a sophorosyloxyfatty acid + acetate + H+

Names: acetylesterase
EC numbers: 3.1.1.6 (acetylesterase)
Source identifiers: MetaCyc RXN-13890
MetaNetX MNXR118381
